Remifentanil
Macaca mulatta, Comparative Toxicogenomics Database, MeSH D000077208

Effects on cell and tissue processes:
- Remifentanil results in increased negative regulation of eating behavior (PMID 29860612)
